PARP3
Organism: Homo sapiens
Identifier: Q9Y6F1
Protein name: Protein mono-ADP-ribosyltransferase PARP3

Regulation collected from pathway and interaction resources:
- Signalling regulators without a cited paper, each inhibits PARP3: CASP3, CASP7, CASP9, GZMB [KEGG]
- Small molecules without a cited paper, each acts on PARP3: 23725625, 9931954 [CancerDrugsDB]
- Binding partners, no direction known: PARP1 [BioGRID, HPRD; PMID 12640039, 20064938]

Intercellular roles and location: intracellular, receptor